Organism: Homo sapiens

Complexes listed under this subunit:
1. Collagen type XVI trimer: [this subunit] [ComplexPortal; PMID 17876790, 14755292, 1916105]

Subunit: COL16A1